Left side:
- a cytidine in mRNA: GENERIC:15145; reactive part CMP residue (CHEBI:82748)
- S-adenosyl-L-methionine [S-adenosyl-L-methionine zwitterion]: CHEBI:59789; formula C15H23N6O5S, charge 1; SMILES C[S+](CC[C@H]([NH3+])C(=O)[O-])C[C@H]1O[C@@H](n2cnc3c(N)ncnc32)[C@H](O)[C@@H]1O
Right side:
- an N(3)-methylcytidine in mRNA: GENERIC:15713; reactive part N(3)-methylcytidine 5'-phosphate residue (CHEBI:74894)
- S-adenosyl-L-homocysteine [S-adenosyl-L-homocysteine zwitterion]: CHEBI:57856; formula C14H20N6O5S, charge 0; SMILES Nc1ncnc2c1ncn2[C@@H]1O[C@H](CSCC[C@H]([NH3+])C(=O)[O-])[C@@H](O)[C@H]1O
- H(+) [hydron]: CHEBI:15378; formula H, charge 1; SMILES [H+]
Reaction SMILES (left to right): *O[C@H]1[C@@H](O)[C@H](N2C=CC(N)=NC2=O)O[C@@H]1COP(*)(=O)[O-].C[S+](CC[C@H]([NH3+])C(=O)[O-])C[C@H]1O[C@@H](N2C=NC3=C2N=CN=C3N)[C@H](O)[C@@H]1O>>*O[C@H]1[C@@H](O)[C@H](N2C=CC(=N)N(C)C2=O)O[C@@H]1COP(*)(=O)[O-].NC1=NC=NC2=C1N=CN2[C@@H]1O[C@H](CSCC[C@H]([NH3+])C(=O)[O-])[C@@H](O)[C@H]1O.[H+]
Status: approved, chemically balanced.

Enzymes curated in Swiss-Prot (2 proteins, 2 organisms):
- Homo sapiens (Human): METTL8, tRNA N(3)-cytidine methyltransferase METTL8, mitochondrial (Q9H825; physiological direction left-to-right; curator inference; PMID:28655767)
- Mus musculus (Mouse): Mettl8, tRNA N(3)-cytidine methyltransferase METTL8, mitochondrial (A2AUU0; physiological direction left-to-right; curator inference; PMID:28655767)

Literature: PMID:28655767

These participants make up RHEA:60916: a cytidine in mRNA + S-adenosyl-L-methionine = an N(3)-methylcytidine in mRNA + S-adenosyl-L-homocysteine + H(+)
Specific form of: a cytidine in RNA + S-adenosyl-L-methionine = an N(3)-methylcytidine in RNA + S-adenosyl-L-homocysteine + H(+) (RHEA:60900)
